D-ribose utilization (SEED subsystem)

A scenario is the conversion of a defined substrate into a defined product. Each reaction list is pooled over the scenarios named above it and their alternative paths, so a single conversion may use only some of its reactions.

Scenarios: Ribose to Ribose5P; Ribose5P to Ribulose5P
  ATP + D-Ribose <=> ADP + H+ + ribose-5-phosphate (EC 2.7.1.15)
  ribose-5-phosphate <=> D-Ribulose5-phosphate (EC 5.3.1.6)